Candidate Homo sapiens genes, from OCR of the figure and alias matching: DPEP1, NFKB1, NOD2, CHUK, IKBKB, IKBKG, IKBKE, TBK1, MAPK1, MAPK3, MAPK11, MAPK12, MAPK13, MAPK14, MAPK8, MAPK9, MAPK10, RIPK2, ARHGEF28, TNF, IL6

Caption: Schematic of the MDP signaling pathway. CARD, caspase recruitment domain; NBD, nucleotide binding domain; LRR, leucine rich repeats domain, NF-kB, nuclear factor kappa-light-chain-enhancer of activated B cells; TNF∝, tumor necrosis factor; IL-6, interleukin 6.
Paper: Muramyl dipeptide-based analogs as potential anticancer compounds: Strategies to improve selectivity, biocompatibility, and efficiency. Eliza Iwicka, et al. Front Oncol. 2022;12:970967. PMC9551026, F2
Pathway figure: Muramyl dipeptide-based analogs as potential anticancer compounds: Strategies to improve selectivity, biocompatibility, and efficiency
